MNXR197609: reaction in the MetaNetX namespace

Reaction: D-alanine (MNXM1105731) + a peptidoglycan tetramer with an L,D cross-link (Enterococcus faecium) (MNXM15407) = a peptidoglycan internal segment (E. faecium, tetrapeptide) (MNXM1562745) + a nascent peptidoglycan (E. faecium, tetrapeptide) (MNXM1562746)
Not balanced or not checked.
Compounds:
- D-alanine (MNXM1105731; chebi:57416), C3H7NO2, charge 0, SMILES C[C@@H]([NH3+])C(=O)[O-]
- a peptidoglycan tetramer with an L,D cross-link (Enterococcus faecium) (MNXM15407; metacycM:CPD-12309), C218H357N41O84P2*3, charge -1, SMILES [*]O[C@@H]1O[C@H](CO)[C@@H](O[C@@H]2O[C@H](CO)[C@@H](O[C@@H]3O[C@H](CO)[C@@H](O[C@@H]4O[C@H](CO)[C@@H](O[*])[C@H](O)[C@H]4NC(C)=O)[C@H](O[C@H](C)C(=O)N[C@@H](C)C(=O)N[C@H](CCC(=O)N[C@@H](CCCCNC(=O)C[C@@H]([NH3+])C(N)=O)C(=O)N[C@H](C)C(=O)N[C@H](C)C(=O)[O-])C(N)=O)[C@H]3NC(C)=O)[C@H](O)[C@H]2NC(C)=O)[C@H](O[C@H](C)C(=O)N[C@@H](C)C(=O)N[C@H](CCC(=O)N[C@@H](CCCCNC(=O)C[C@@H]([NH3+])C(=O)NC(=O)[C@H](CCCCNC(=O)C[C@@H]([NH3+])C(N)=O)NC(=O)CC[C@@H](NC(=O)[C@H](C)NC(=O)[C@@H](C)O[C@@H]2[C@@H](NC(C)=O)[C@H](O[C@H]3[C@H](O)[C@@H](NC(C)=O)[C@H](O[C@H]4[C@H](O[C@H](C)C(=O)N[C@@H](C)C(=O)N[C@H](CCC(=O)N[C@@H](CCCCNC(=O)C[C@@H]([NH3+])C(N)=O)C(=O)N[C@H](C)C(=O)N[C@H](C)C(=O)[O-])C(N)=O)[C@@H](NC(C)=O)[C@@H](OP(=O)([O-])OP(=O)([O-])OC/C=C(/C)CC/C=C(/C)CC/C=C(/C)CC/C=C(/C)CC/C=C(/C)CC/C=C(/C)CC/C=C(/C)CC/C=C(/C)CC/C=C(\C)CC/C=C(\C)CCC=C(C)C)O[C@@H]4CO)O[C@@H]3CO)O[C@H](CO)[C@H]2O[C@@H]2O[C@H](CO)[C@@H](O[*])[C@H](O)[C@H]2NC(C)=O)C(N)=O)C(=O)N[C@H](C)C(=O)[O-])C(N)=O)[C@H]1NC(C)=O
- a peptidoglycan internal segment (E. faecium, tetrapeptide) (MNXM1562745; metacycM:CPD-24786), C86H142N22O41*2, charge 0, SMILES [*]O[C@@H]1O[C@H](CO)[C@@H](O[C@@H]2O[C@H](CO)[C@@H](O[C@@H]3O[C@H](CO)[C@@H](O[C@@H]4O[C@H](CO)[C@@H](O[*])[C@H](O)[C@H]4NC(C)=O)[C@H](O[C@H](C)C(=O)NC(C)C(=O)N[C@H](CCC(=O)N[C@H](CCCCNC(=O)C[C@@H]([NH3+])C(N)=O)C(=O)N[C@H](C)C(=O)N[C@H](C)C(=O)[O-])C(N)=O)[C@H]3NC(C)=O)[C@H](O)[C@H]2NC(C)=O)[C@H](O[C@H](C)C(=O)NC(C)C(=O)N[C@H](CCC(=O)N[C@H](CCCCNC(=O)C[C@@H]([NH3+])C(N)=O)C(=O)N[C@H](C)C(=O)N[C@H](C)C(=O)[O-])C(N)=O)[C@H]1NC(C)=O
- a nascent peptidoglycan (E. faecium, tetrapeptide) (MNXM1562746; metacycM:CPD-24787), C135H221N20O45P2*, charge -2, SMILES [*]O[C@H]1[C@H](O)[C@@H](NC(C)=O)[C@H](O[C@H]2[C@H](O[C@H](C)C(=O)N[C@@H](C)C(=O)N[C@H](CCC(=O)N[C@@H](CCCCNC(=O)C[C@@H]([NH3+])C(N)=O)C(=O)N[C@H](C)C(=O)[O-])C(N)=O)[C@@H](NC(C)=O)[C@H](O[C@H]3[C@H](O)[C@@H](NC(C)=O)[C@H](O[C@H]4[C@H](O[C@H](C)C(=O)N[C@@H](C)C(=O)N[C@H](CCC(=O)N[C@@H](CCCCNC(=O)C[C@@H]([NH3+])C(N)=O)C(=O)N[C@H](C)C(=O)[O-])C(N)=O)[C@@H](NC(C)=O)[C@@H](OP(=O)([O-])OP(=O)([O-])OC/C=C(/C)CC/C=C(/C)CC/C=C(/C)CC/C=C(/C)CC/C=C(/C)CC/C=C(/C)CC/C=C(/C)CC/C=C(/C)CC/C=C(\C)CC/C=C(\C)CCC=C(C)C)O[C@@H]4CO)O[C@@H]3CO)O[C@@H]2CO)O[C@@H]1CO
EC numbers: 3.4.16

The same reaction in each source database:
- MetaCyc RXN-11349: a nascent peptidoglycan (E. faecium, tetrapeptide) + a peptidoglycan internal segment (E. faecium, tetrapeptide) + H+ => a peptidoglycan tetramer with an L,D cross-link (Enterococcus faecium) + D-alanine
